Reaction: Phosphatidylethanolamine(14:0/18:3(6Z,9Z,12Z)) + 1,2-Diacyl-sn-glycerol (dihexadec-9-enoyl, n-C16:1) = Triacylglycerol (16:1(9Z)/16:1(9Z)/18:3(6Z,9Z,12Z)) + 1-tetradecanoyl-sn-glycero-3-phosphoethanolamine
Not balanced or not checked.
Compounds:
- Phosphatidylethanolamine(14:0/18:3(6Z,9Z,12Z)) (MNXM1093841; biggM:pe140183n6)
- 1,2-Diacyl-sn-glycerol (dihexadec-9-enoyl, n-C16:1) (MNXM3774; biggM:12dgr161), C35H64O5, charge 0, SMILES CCCCCCC=CCCCCCCCC(=O)OCC(CO)OC(=O)CCCCCCCC=CCCCCCC
- Triacylglycerol (16:1(9Z)/16:1(9Z)/18:3(6Z,9Z,12Z)) (MNXM1094198; biggM:tag1619Z1619Z183n6)
- 1-tetradecanoyl-sn-glycero-3-phosphoethanolamine (MNXM1369092; chebi:84299), C19H40NO7P, charge 0, SMILES CCCCCCCCCCCCCC(=O)OC[C@@H](O)COP(=O)([O-])OCC[NH3+]

The same reaction in each source database:
- BiGG: 1-Acyl-sn-glycero-3-phosphoethanolamine (n-C14:0) + Triacylglycerol (16:1(9Z)/16:1(9Z)/18:3(6Z,9Z,12Z)) = 1,2-Diacyl-sn-glycerol (dihexadec-9-enoyl, n-C16:1) + Phosphatidylethanolamine(14:0/18:3(6Z,9Z,12Z))

Names: Phospholipid: diacylglycerol acyltransferase (16:1(9Z)/16:1(9Z)/18:3(6Z,9Z,12Z))

Source identifiers: BiGG PLDAGAT_HDE_HDE_GLNA_PE_9_c
MetaNetX MNXR161371
